Pathway figure: HIF-dependent alteration of gene expression during hypoxia
Paper: Extracellular Adenosine: A Safety Signal That Dampens Hypoxia-Induced Inflammation During Ischemia. Almut Grenz, et al. Antioxid Redox Signal. 2011 Oct 15;15(8):2221-2234. PMC3166177, F6
Candidate Homo sapiens genes, from OCR of the figure and alias matching: HIF1A, HIF3A, ARNT, EP300, ARNT2, EPAS1

Caption: HIF-dependent alteration of gene expression during hypoxia. Under normoxic conditions, hydroxylation of proline residues within the α-subunit promotes HIF-α association with the von Hippel Lindau gene product, leading to HIF-α destruction via the ubiquitin/proteasome pathway. This is achieved by oxygen-sensing PHDs. In addition, hydroxylation of an asparagine residue by FIH blocks association with coactivators (e.g., p300). In hypoxia, substrate availability for PHDs and FIH is decreased, thereby preventing hydroxylation-dependent destruction of HIF-α, and allowing coactivator binding. Thus, HIF-α subunits (both HIF-1α and HIF-2α) escape proteolysis, dimerize with HIF-1β, recruit coactivators, and activate transcription via binding to the promoter region of hypoxia-responsive genes (hypoxia-responsive elements). This leads to the transcriptional activation of genetically controlled survival pathways, including angiogenesis, erythropoiesis, metabolism, mitochondrial functions, or adenosine generation and signaling. FIH, factor inhibiting HIF; HREs, hypoxia-responsive elements; HIF, hypoxia-inducible factor; PHDs, prolyl-hydroxylases; pVHL, von Hippel Lindau gene product. (To see this illustration in color the reader is referred to the web version of this article at www.liebertonline.com/ars).
